Curated chemical-gene interactions, Comparative Toxicogenomics Database
Organism: Homo sapiens

The compound results in increased phosphorylation of protein:
- ATF2, JUN (PMID 9728050)

The compound results in decreased expression of protein:
- CXCL8 (PMID 8006454)

Interactions in context:
- the compound results in increased phosphorylation of and results in increased activity of MAPK1 protein (PMID 9728050)

Effects on cell and tissue processes:
- the compound results in increased negative regulation of cell growth, in Alveolar Epithelial Cells (PMID 36931533)

Compound: chromium trioxide (MeSH C028801)
